Organism: Bacillus subtilis 168
Source: DBTBS 4.1

Genes
Genes Synonyms Direction Genome position Function COG ID
yybN
+ 4173114..4173551

 
yybM
+ 4173665..4174420

 
yybL
+ 4174410..4175120

 
yybK
+ 4175117..4175872

 
yybJ
+ 4175869..4176525 COG1131V

Operon evidence: Northern blotting
Reference: BSORF
Comments: Northern blotting results in BSORF suggest the existence of readthrough terminators after yybN and yybM.

Promoters

Binding factor Regulation Location Absolute position Binding seq.(cis-element) Experimental evidence
Rok Negative ND ND ND Albano M, et al. (2005): RG AR DB GS

Terminator

Terminator sequence Absolute position Position from stop codon Free energy [kcal/mol] Downstream of
TAGAATGATAATCTTTTTATAAGATTATCATTTTTATTTATTCTA
     >>>>>>>>>>     <<<<<<<<<<
4173606..4173630
55..79
-11.9
yybN

Regulated operon: yybNMLKJ
